Actinorhodin biosynthesis in Streptomyces coelicolor (strain ATCC BAA-471 / A3(2) / M145)

Class: Antibiotic biosynthesis

Member: Actinorhodin polyketide putative beta-ketoacyl synthase 1, gene SCO5087, UniProt Q02059, EC 2.3.1.-
Member: Actinorhodin polyketide synthase acyl carrier protein, gene SCO5089, UniProt Q02054
  Function: Acyl carrier protein.
Member: Actinorhodin polyketide synthase bifunctional cyclase/dehydratase, gene SCO5090, UniProt Q02055
  Function: Is needed for correct cyclization of the oligoketide leading to isochromanequinone formation.
Member: Putative ketoacyl reductase, gene actIII (SCO5086), UniProt P16544, EC 1.3.1.-
Member: Actinorhodin polyketide dimerase, gene actVB (SCO5092), UniProt Q02058, EC 1.-.-.-
